chitosan-tripolyphosphate
Rattus norvegicus, Comparative Toxicogenomics Database, MeSH C000623170

Effects on cell and tissue processes:
- [chitosan-tripolyphosphate co-treated with Magnetite Nanoparticles] inhibits the reaction [Doxorubicin results in increased positive regulation of release of cytochrome c from mitochondria], in Mitochondria, Liver (PMID 28642010)
